Pathway figure: Regulation of Akt signaling pathways after (A) vehicle, and (B) melatonin treatments following ischemic-stroke
Paper: Particular phosphorylation of PI3K/Akt on Thr308 via PDK-1 and PTEN mediates melatonin's neuroprotective activity after focal cerebral ischemia in mice. Ulkan Kilic, et al. Redox Biol. 2017 Aug;12:657-665. PMC5388917, F5
Possible Homo sapiens genes, matched automatically to the figure's text: PTEN, PDK1, MTOR, BAD, GSK3A, GSK3B

Caption: Regulation of Akt signaling pathways after (A) vehicle, and (B) melatonin treatments following ischemic-stroke. Akt is activated via its upstream kinase PDK1, while PTEN is a major negative regulator of Akt signaling. When phosphorylated, inhibitory effect of PTEN on PI3K/Akt is decreased. Activated Akt stimulates mTOR phosphorylation, which is a central regulator of cell metabolism, growth, proliferation and survival. Both Akt and mTOR are negative regulators of p53 phosphorylation. Here we demonstrated that melatonin activated Akt, PDK1, PTEN, mTOR and AMPKα phosphorylation. Furthermore, AMPKα was demonstrated to be activated via a PI3K independent pathway as it was not deactivated by IP3K inhibition. It is possible that AMPKα is activated by decreased ATP levels due to anabolic reactions stimulated by Akt and hypoxia. Therefore, phosphorylated AMPKα stimulates catabolic pathways to generate ATP from alternative pathways such as fatty acid oxidation. Moreover, melatonin activated RSK1 phosphorylation and reduced 4E-BP1, GSK-3α/β, S6 ribosomal protein and p53 phosphorylation. GSK-3α and GSK-3β are critical players in the activation of apoptosis. Both proteins are deactivated by phosphorylation of Akt and RSK1. GSK-3β is not only inhibited by Akt, but also provides a strong link between Akt and p53. Finally, reduced p53 phosphorylation resulted in decreased apoptosis. In addition, PRAS40 phosphorylation was slightly increased, whereas ERK-1/2 and Bad phosphorylation were decreased after melatonin treatment. Thus, our data provide evidence for how melatonin utilizes PI3K/Akt pathway to protect neurons after ischemia.
